A compound

[Properties]
* Formula: (C2F4)n

The compound described above: Polytetrafluoroethylene
KEGG compound C19507
Also called: Polytef

[Comment]
* polymer of Tetrafluoroethylene
* Same as: D08974

[Cross-references]
* CAS: 9002-84-0
* PubChem: 124490179
